Pathway figure: Key reactions involved in the sphingolipid metabolic pathway
Paper: Sphingolipid Metabolic Pathway: An Overview of Major Roles Played in Human Diseases. Raghavendra Pralhada Rao, et al. J Lipids. 2013;2013:178910. PMC3747619, Figure 2
Candidate Homo sapiens genes, from OCR of the figure and alias matching: KDSR, CERK, UGCG

Caption: Key reactions involved in the sphingolipid metabolic pathway. Ceramide is produced in the ER and later transported to the Golgi complex for further conversion to complex sphingolipids. In addition to de novo synthesis, ceramide is also generated by hydrolysis of sphingomyelin. Ceramide is subject to conversion to various other sphingolipid intermediates like ceramide-1-phosphate, sphingosine, and sphingosine-1-phosphate. Cellular compartments are represented by boxes and enzymes are italicized. CDASE: ceramidase; CERK: ceramide kinase; CERS: ceramide synthase; CERT: ceramide transfer protein; DEGS: dihydroceramide desaturase; ER: endoplasmic reticulum; GBA: glucosyl ceramidase; GC: Golgi complex; KDSR: 3-keto dihydrosphinganine reductase; PM: plasma membrane; PPAP2A/B/C: phosphatidic acid phosphatase 2A/B/C; SGMS: sphingomyelin synthase; SGPP: sphingosine-1-phosphate phosphatase; SMPD: sphingomyelin phosphodiesterase; SPHK: sphingosine kinase; SPT: serine palmitoyll transferase; UGCG: UDP-glucose ceramide glucosyltransferase.
